Stx16 (MGI:MGI:1923396)
GO-CAM causal activity model. Organism: Mus musculus.

Annotated activities:
- Stx16 has protein binding; input Slc2a4 [physical interaction: PMID 26629404]
- Stx16 has protein binding; input Trarg1 [physical interaction: PMID 26629404]
Other statements:
- Stx16 (located in Golgi apparatus) [direct assay: PMID 18321981]
- Stx16 (part of SNARE complex) [sequence orthology: GO_REF:0000008]